Ortholog: malignant T-cell-amplified sequence
KEGG ortholog K07575
Symbol: MCTS, TMA20

Diseases
Primary immunodeficiency disease (H01725)

Functional classification
KEGG Orthology (KO) > Brite Hierarchies > Protein families: genetic information processing > Messenger RNA biogenesis
Messenger RNA biogenesis > Eukaryotic type > mRNA surveillance and transport factors > Transport factors > eIF4F and regulatory proteins

Genes in model organisms
Homo sapiens (human): MCTS2, MCTS1
Mus musculus (house mouse): Mcts2, Mcts1
Drosophila melanogaster (fruit fly): MCTS1
Caenorhabditis elegans (nematode): C11D2.7
Saccharomyces cerevisiae (budding yeast): TMA20
Arabidopsis thaliana (thale cress): AT1G09150
Rattus norvegicus (rat): Mcts1, Mcts2
Danio rerio (zebrafish): mcts1
Schizosaccharomyces pombe (fission yeast): tma20
Oryza sativa japonica (Japanese rice): 4327290

Cross-references
COG: COG2016

References
Prosniak M et al. A novel candidate oncogene, MCT-1, is involved in cell cycle progression. Cancer Res 58:4233-7 (1998) PMID:9766643
